Ligand: PCDHGB6
Organism: Homo sapiens
Protein name: Protocadherin gamma-B6

Receptors in cell-cell communication lists:
1. PCDHGB6 (Protocadherin gamma-B6): listed by CellChatDB v2, ConnectomeDB2025; PCDH signalling; cell-cell contact; inferred from the human pair; PMID 35253643, 32694982, 25171406
2. PLXDC1 (Plexin domain-containing protein 1): listed by Cellinker (via LIANA), NicheNet v2
3. IL4R (Interleukin-4 receptor subunit alpha): listed by NicheNet v2